Pathway figure: HBV infection pathway
Paper: Advanced Therapeutics, Vaccinations, and Precision Medicine in the Treatment and Management of Chronic Hepatitis B Viral Infections; Where Are We and Where Are We Going?. Ganesh Selvaraj Duraisamy, et al. Viruses. 2020 Sep;12(9):998. PMC7552065, F2
Automatic matches of the figure's words to Homo sapiens gene names (unchecked): MYH7, LHB, SHB

Caption: Schematic diagram of HBV infection pathway. The pathway of infection involves NTCP receptor-mediated uptake of HBV particles into hepatocytes, followed by controlled endo-osmolysis that enables the nuclear capsid to enter the cell nucleus where rcDNA can be processed into fully functional cccDNA. This is either propagated into pgRNA for new virus particle production or integrated into host cell chromosomes. The pgRNA has multiple functions to initiate the re-synthesis of viral DNA, plus originate pre-C mRNA and all other sub viral mRNAs that code for all the main viral proteins. In the case of the first function, pgRNA is encapsulated with viral DNA polymerase (Pol) using HBc proteins to form immature nucleocapsids within which pgRNA is subject to reverse transcription by Pol to form complementary single-stranded DNA [negative (anti-sense)]. This is then nicked during reverse transcription as positive (sense) strand DNA is being partially generated and rcDNA reformed. Packaged rcDNA in mature nucleocapsid is then processed through the endoplasmic reticulum (ER) of a host hepatocyte leading to exocytosis of mature infectious HBV viral particles. The different classes of active pharmaceutical agents (APIs) that can modulate the infection cycle are as follows: entry inhibitors that act on NTCP mediated entry; anti-cccDNA agents such as HBx inhibitors, transcription activator-like effector nucleases (TALENs), zinc finger nucleases (ZFNs), and clustered regularly interspaced short palindromic repeat (CRISPR)/CRISPR-associated endonuclease (Cas); anti-mRNA agents such as RNA interference (RNAi) effectors, RNA destabilizers, and antisense oligonucleotides (ASOs)–locked nucleic acids (LNAs); anti-nucleocapsid assembly agents such as core protein allosteric modulators (CpAMs); reverse transcriptase inhibitors such as nucleoside/nucleotide analogues (NUCs) or RNaseH inhibitors; release inhibitors including nucleic acid polymers (NAPs).
